Fatty acid elongation in Mus musculus
Subsystem of iMM1415, a genome-scale metabolic model of Mus musculus. It holds 25 reactions and 5 genes.

reaction | equation | compartment | EC | gene rule | PMID
Fatty acyl-CoA desaturase (n-C18:2CoA -> n-C18:3CoA) | H+ + Alpha-Linolenoyl-CoA + NADH + O2 => 2 H2O + NAD+ + Stearidonyl coenzyme A | cytosol | - | Fads2 | -
Fatty-acyl-CoA elongation (n-C20:4CoA) | 5 H+ + Malonyl CoA C24H33N7O19P3S + 4 NADPH + O2 + Stearidonyl coenzyme A => CO2 + CoA + Eicosatetranoyl coenzyme A + 3 H2O + 4 NADP+ | cytosol | - | Elovl4 | -
Fatty acyl-CoA desaturase (n-C20:4CoA -> n-C20:5CoA) | Eicosatetranoyl coenzyme A + H+ + NADH + O2 => 2 H2O + NAD+ + Timnodonyl coenzyme A | cytosol | - | Fads1 | -
Fatty-acyl-CoA elongation (n-C20:5CoA) | 5 H+ + Malonyl CoA C24H33N7O19P3S + 4 NADPH + O2 + Timnodonyl coenzyme A => Clupanodonyl CoA + CO2 + CoA + 3 H2O + 4 NADP+ | cytosol | - | Elovl4 | -
Linoleoyl-CoA, hydrogen-donor:oxygen oxidoreductase | H+ + Linoleic coenzyme A + NADH + O2 => 2 H2O + Gamma-linolenoyl-CoA + NAD+ | cytosol | - | Fads2 | -
Fatty-acyl-CoA elongation (n-C18:3CoA) | 5 H+ + Gamma-linolenoyl-CoA + Malonyl CoA C24H33N7O19P3S + 4 NADPH + O2 => CO2 + CoA + Dihomo-gamma-linolenyl coenzyme A + 3 H2O + 4 NADP+ | cytosol | - | Elovl4 | -
Fatty acyl-CoA desaturase (n-C20:3CoA -> n-C20:4CoA) | Dihomo-gamma-linolenyl coenzyme A + H+ + NADH + O2 => C20:4-CoA + 2 H2O + NAD+ | cytosol | - | Fads1 | -
Fatty-acyl-CoA elongation (n-C20:4CoA) | C20:4-CoA + 5 H+ + Malonyl CoA C24H33N7O19P3S + 4 NADPH + O2 => Adrenyl coenzyme A + CO2 + CoA + 3 H2O + 4 NADP+ | cytosol | - | Elovl4 | -
Fatty acyl-CoA desaturase (n-C22:4CoA -> n-C22:5CoA) | Adrenyl coenzyme A + H+ + NADH + O2 => Docosa-4,7,10,13,16-pentaenoyl coenzyme A + 2 H2O + NAD+ | peroxisome/glyoxysome | - | - | -
Fatty acyl-CoA desaturase (n-C22:5CoA -> n-C22:6CoA) | Clupanodonyl CoA + H+ + NADH + O2 => Cervonyl coenzyme A + 2 H2O + NAD+ | peroxisome/glyoxysome | - | - | -
Fatty acyl-CoA desaturase (n-C24:5CoA -> n-C24:6CoA) | H+ + NADH + O2 + Tetracosapentaenoyl coenzyme A, n-3 => 2 H2O + NAD+ + Tetracosahexaenoyl coenzyme A | cytosol | - | Fads2 | -
Fatty acyl CoA synthase  n C80CoA   lumped reaction | Acetyl-CoA + 9 H+ + 3 Malonyl CoA C24H33N7O19P3S + 6 NADPH => 3 CO2 + 3 CoA + 3 H2O + 6 NADP+ + Octanoyl-CoA (n-C8:0CoA) | cytosol | 2.3.1.86 | Fasn | -
Fatty acyl CoA synthase  n C100CoA | 3 H+ + Malonyl CoA C24H33N7O19P3S + 2 NADPH + Octanoyl-CoA (n-C8:0CoA) => CO2 + CoA + Decanoyl-CoA (n-C10:0CoA) + H2O + 2 NADP+ | cytosol | 2.3.1.86 | Fasn | -
Fatty acyl CoA synthase  n C120CoA | Decanoyl-CoA (n-C10:0CoA) + 3 H+ + Malonyl CoA C24H33N7O19P3S + 2 NADPH => CO2 + CoA + Dodecanoyl-CoA (n-C12:0CoA) + H2O + 2 NADP+ | cytosol | 2.3.1.86 | Fasn | -
Fatty acyl CoA synthase  n C140CoA | Dodecanoyl-CoA (n-C12:0CoA) + 3 H+ + Malonyl CoA C24H33N7O19P3S + 2 NADPH => CO2 + CoA + H2O + 2 NADP+ + Tetradecanoyl-CoA (n-C14:0CoA) | cytosol | 2.3.1.86 | Fasn | -
Fatty acyl CoA synthase  n C160CoA | 3 H+ + Malonyl CoA C24H33N7O19P3S + 2 NADPH + Tetradecanoyl-CoA (n-C14:0CoA) => CO2 + CoA + H2O + 2 NADP+ + Palmitoyl-CoA (n-C16:0CoA) | cytosol | 2.3.1.86 | Fasn | -
Palmitoyl-CoA desaturase (n-C16:0CoA -> n-C16:1CoA) | H+ + NADH + O2 + Palmitoyl-CoA (n-C16:0CoA) => 2 H2O + Hexadecenoyl-CoA (n-C16:1CoA) + NAD+ | cytosol | - | Scd1 | -
Fatty acyl CoA synthase  n C180CoA | 3 H+ + Malonyl CoA C24H33N7O19P3S + 2 NADPH + Palmitoyl-CoA (n-C16:0CoA) => CO2 + CoA + H2O + 2 NADP+ + Stearoyl-CoA (n-C18:0CoA) | cytosol | 2.3.1.86 | Fasn | -
Stearoyl-CoA desaturase (n-C18:0CoA -> n-C18:1CoA) | H+ + NADH + O2 + Stearoyl-CoA (n-C18:0CoA) => 2 H2O + NAD+ + Octadecenoyl-CoA (n-C18:1CoA) | cytosol | - | Scd1 | -
Fatty acyl-CoA desaturase (n-C18:1CoA -> n-C18:2CoA) | H+ + NADH + O2 + Octadecenoyl-CoA (n-C18:1CoA) => 2 H2O + Linoelaidyl coenzyme A + NAD+ | cytosol | - | Fads2 | -
Stearoyl-CoA desaturase (n-C18:0CoA -> n-C18:1CoA) | H+ + NADH + O2 + Stearoyl-CoA (n-C18:0CoA) => 2 H2O + NAD+ + Vaccenyl coenzyme A | cytosol | - | Scd1 | -
Fatty acyl-CoA desaturase (n-C18:1CoA -> n-C18:2CoA) | H+ + NADH + O2 + Vaccenyl coenzyme A => 2 H2O + Linoelaidyl coenzyme A + NAD+ | cytosol | - | Fads2 | -
Stearoyl-CoA desaturase (n-C18:0CoA -> n-C18:1CoA) | H+ + NADH + O2 + Stearoyl-CoA (n-C18:0CoA) => 2 H2O + NAD+ + Trans-Octadec-2-enoyl-CoA | cytosol | - | Scd1 | -
Fatty acyl-CoA desaturase (n-C18:1CoA -> n-C18:2CoA) | H+ + NADH + O2 + Trans-Octadec-2-enoyl-CoA => 2 H2O + Linoelaidyl coenzyme A + NAD+ | cytosol | - | Fads2 | -
B-ketoacyl synthetase (palmitate, n-C16:0) | Acetyl-CoA + 20 H+ + 7 Malonyl CoA C24H33N7O19P3S + 14 NADPH => 7 CO2 + 8 CoA + 6 H2O + Hexadecanoate (n-C16:0) + 14 NADP+ | cytosol | 2.3.1.85, 2.3.1.41 | Fasn | -